elovl5 (ZFIN:ZDB-GENE-040407-2)
GO-CAM causal activity model. Organism: Danio rerio.

Annotated activities:
- elovl5 has fatty acid elongase activity [PMID 15129327]
- elovl5 acts causally upstream of or within fatty acid elongation [PMID 15129327]
- elovl5 acts causally upstream of or within very long-chain fatty acid biosynthetic process [PMID 16183312]
- elovl5 acts causally upstream of or within fatty acid elongation, unsaturated fatty acid [PMID 16183312]
- elovl5 acts causally upstream of or within long-chain fatty acid biosynthetic process [PMID 16183312]
Other statements:
- elovl5 (located in plasma membrane) [PMID 16183312]